KCNQ3-KCNQ5 complex
Homo sapiens, CORUM

Synonyms: Kv7.3-Kv7,5 complex
Functions: voltage-gated potassium channel activity; chemical synaptic transmission; potassium ion transmembrane transport
Cell line: brain
Purification: coimmunoprecipitation
Reference: PMID 12890507

Subunits (2):
- KCNQ3 (potassium voltage-gated channel subfamily Q member 3): Potassium voltage-gated channel subfamily KQT member 3
- KCNQ5 (potassium voltage-gated channel subfamily Q member 5): Potassium voltage-gated channel subfamily KQT member 5
